Organism: Alteromonas mediterranea (strain DSM 17117 / CIP 110805 / LMG 28347 / Deep ecotype)

Sub-pathway: L-isoleucine from 2-oxobutanoate
Step 2 of 4: Ketol-acid reductoisomerase (NADP(+)), gene ilvC (MADE_1020145), UniProt B4S1X4, EC 1.1.1.86
  (2R)-2,3-dihydroxy-3-methylbutanoate + NADP(+) = (2S)-2-acetolactate + NADPH + H(+) [RHEA:22068]
  (2R,3R)-2,3-dihydroxy-3-methylpentanoate + NADP(+) = (S)-2-ethyl-2-hydroxy-3-oxobutanoate + NADPH + H(+) [RHEA:13493]
  Cofactors: Mg(2+)
  Function: Involved in the biosynthesis of branched-chain amino acids (BCAA). Catalyzes an alkyl-migration followed by a ketol-acid reduction of (S)-2-acetolactate (S2AL) to yield (R)-2,3-dihydroxy-isovalerate. In the isomerase reaction, S2AL is rearranged via a Mg-dependent methyl migration to produce 3-hydroxy-3-methyl-2-ketobutyrate (HMKB). In the reductase reaction, this 2-ketoacid undergoes a metal-dependent reduction by NADPH to yield (R)-2,3-dihydroxy-isovalerate.
  Evidence for the pathway: by sequence model

Pathway: L-isoleucine biosynthesis (amino-acid biosynthesis) in Alteromonas mediterranea (strain DSM 17117 / CIP 110805 / LMG 28347 / Deep ecotype).
